DYNLT1
Organism: Homo sapiens
Identifier: P63172
Protein name: Dynein light chain Tctex-type 1

Regulation collected from pathway and interaction resources:
BMPR2 (Bone morphogenetic protein receptor type-2) activates DYNLT1 [HINT, HPRD, PhosphoPoint, Wang; PMID 14583445, 31578224]
AR (Androgen receptor) regulates transcription of DYNLT1 [HTRIdb; PMID 20610535]
FOXP3 (Forkhead box protein P3) regulates transcription of DYNLT1 [HTRIdb; PMID 20554955]
Binding partners, no direction known: DVL1 [HPRD, MPPI; PMID 10644691]; DVL2 [HPRD, MPPI, SPIKE; PMID 10644691, 16713569]; DYNC1I1 [HINT, HPRD; PMID 12475239, 33961781, 8943288]; DYNC1I2 [HINT, HuRI; PMID 24986880, 33961781, 35271311]; DYNLT1 [HINT, HPRD; PMID 11751937, 15503857]; DYNLT2B [HINT, HuRI, IntAct; PMID 33961781, 38454149, 32296183]; DYNLT3 [HuRI, IntAct; PMID 32296183]; HSPB9 [HINT, HPRD, Lit-BM-17, SPIKE; PMID 15503857, 5503857, 17145710]; VDAC1 [HPRD, Lit-BM-17; PMID 12009301]

Intercellular roles and location: ecm, intracellular